ModelSEED model template for microbial. Each reaction is followed by the functional roles that bring it into a model.

18-Carbamoyl-9-hydroxy-3,5,7,11,13,15,17-octaoxo-octadecanoyl-[acp] => 2 H2O + Nonaketamide monocyclic intermediate (rxn16049; conditional)
8 H+ + 8 Malonyl-CoA + ACP => 8 CoA + 8 CO2 + 3,5,7,9,11,13,15-Heptaoxo-hexadecanoyl-[acp] (rxn16118; conditional)
3,5,7,9,11,13,15-Heptaoxo-hexadecanoyl-[acp] <=> H+ + 7,9,12-Octaketide intermediate 1 (rxn16119; gapfilling)
NADPH + 2 H+ + 7,9,12-Octaketide intermediate 1 <=> NADP + 7,9,12-Octaketide intermediate 2 (rxn16122; gapfilling)
7,9,12-Octaketide intermediate 2 => 2 H2O + 7,9,12-Octaketide intermediate 3 (rxn16125; conditional)
3,5,7,9,11,13,15,17,19-Nonaoxo-eicosanoyl-[acp] <=> H+ + 7,9,12-Decaketide intermediate 1 (rxn16120; gapfilling)
NADPH + 2 H+ + 7,9,12-Decaketide intermediate 1 <=> NADP + 7,9,12-Decaketide intermediate 2 (rxn16123; gapfilling)
7,9,12-Decaketide intermediate 2 => 2 H2O + 7,9,12-Decaketide intermediate 3 (rxn16126; conditional)
3,5,7,9,11,13,15,17,19-Nonaoxo-henicosanoyl-[acp] <=> H+ + 7,9,12-Decaketide intermediate 4 (rxn16121; gapfilling)
NADPH + 2 H+ + 7,9,12-Decaketide intermediate 4 <=> NADP + 7,9,12-Decaketide intermediate 5 (rxn16124; gapfilling)
7,9,12-Decaketide intermediate 5 => 2 H2O + 7,9,12-Decaketide intermediate 6 (rxn16127; conditional)
3,5,7,9,11,13,15,17,19-Nonaoxo-eicosanoyl-[acp] => H2O + 7,12-Decaketide intermediate 1 (rxn16128; conditional)
3,5,7,9,11,13,15,17,19-Nonaoxo-eicosanoyl-[acp] => 2 H2O + 9,14-Decaketide intermediate 1 (rxn16129; conditional)

These steps belong to the pathway Biosynthesis of type II polyketide backbone.